RASA1: innate immunity interactions
Curated in InnateDB. Organism: Homo sapiens.

APP interacts with RASA1 (physical association). protein array, PMID 21832049
RASA1 physically interacts with TSC1 (physical interaction). two hybrid, PMID 17355907
SOCS1 interacts with RASA1 (physical association). coimmunoprecipitation, keratinocyte, skin, PMID 18556463; affinity chromatography technology, PMID 18556463